SHCBP1 (Homo sapiens): relations recorded in PhosphoSitePlus

SHCBP1 has its phosphorylation controlled by AURKB [PMID 18669648, 19690332, 20068231, 22067460, 22617229, 23704356 and 3 more].